MNXR176598: 4-amino-3-hydroxybenzoate 2,3-dioxygenase

Reaction: (2Z,4E)-5-amino-2-formylhexa-2,4-dienedioate (MNXM171841) + H(+) (MNXM1) = O2 (MNXM735438) + 4-amino-3-hydroxybenzoate (MNXM97664)
Mass and charge balanced.
Compounds:
- (2Z,4E)-5-amino-2-formylhexa-2,4-dienedioate (MNXM171841; metacycM:CPD-14131), C7H5NO5, charge -2, SMILES N/C(=C/C=C(/C=O)C(=O)[O-])C(=O)[O-]
- H(+) (MNXM1; mnx:PROTON), H, charge 1, SMILES [H+]
- O2 (MNXM735438; chebi:15379), O2, charge 0, SMILES O=O
- 4-amino-3-hydroxybenzoate (MNXM97664; metacycM:CPD-14129), C7H6NO3, charge -1, SMILES NC1=CC=C(C(=O)[O-])C=C1O
EC numbers: 1.13.11.-

The same reaction in each source database:
- ModelSEED rxn23408 (4-amino-3-hydroxybenzoate 2,3-dioxygenase; RXN-13134.c): O2 + 4-amino-3-hydroxybenzoate = 2-amino-5-carboxymuconate-6-semialdehyde
